enabled by Rab44 Mmus
GO-CAM causal activity model. Organism: Mus musculus.

Activities:
1. activity of Rab44 [mutant phenotype: PMID 32238914]
   is causally upstream of or within mast cell degranulation [mutant phenotype: PMID 32238914]
2. activity of Rab44 [mutant phenotype: PMID 32238914]
   is causally upstream of or within histamine secretion mediated by IgE immunoglobulin [mutant phenotype: PMID 32238914]
3. activity of Rab44 [mutant phenotype: PMID 32238914]
   is causally upstream of or within histamine secretion by mast cell [mutant phenotype: PMID 32238914]

Gene products: Rab44